L-leucine biosynthesis in Shigella boydii serotype 4 (strain Sb227)

Class: Amino-acid biosynthesis

Sub-pathway: L-leucine from 3-methyl-2-oxobutanoate
Step 1 of 4: 2-isopropylmalate synthase, gene leuA (SBO_0061), UniProt Q326G1, EC 2.3.3.13
  3-methyl-2-oxobutanoate + acetyl-CoA + H2O = (2S)-2-isopropylmalate + CoA + H(+) [RHEA:21524]
  Cofactors: Mn(2+)
  Location: Cytoplasm
  Evidence for the pathway: by sequence model
Step 2 of 4: 3-isopropylmalate dehydratase large subunit, gene leuC (SBO_0059), UniProt Q326G3, EC 4.2.1.33
  (2R,3S)-3-isopropylmalate = (2S)-2-isopropylmalate [RHEA:32287]
  Cofactors: [4Fe-4S] cluster
  Function: Catalyzes the isomerization between 2-isopropylmalate and 3-isopropylmalate, via the formation of 2-isopropylmaleate.
  Evidence for the pathway: by sequence model
Step 2 of 4: 3-isopropylmalate dehydratase small subunit, gene leuD (SBO_0058), UniProt Q326G4, EC 4.2.1.33
  (2R,3S)-3-isopropylmalate = (2S)-2-isopropylmalate [RHEA:32287]
  Evidence for the pathway: by sequence model
Step 3 of 4: 3-isopropylmalate dehydrogenase, gene leuB (SBO_0060), UniProt Q326G2, EC 1.1.1.85
  (2R,3S)-3-isopropylmalate + NAD(+) = 4-methyl-2-oxopentanoate + CO2 + NADH [RHEA:32271]
  Cofactors: Mg(2+), Mn(2+)
  Location: Cytoplasm
  Evidence for the pathway: by sequence model
